SynGO synapse annotation of Ntrk2
GO-CAM causal activity model. Organism: Rattus norvegicus.
Rationale: TrkB is localized by immunostaining at presynaptic terminals as visualized by confocal and STED microscopy using a presynaptic marker (Synaptophysin or Bassoon).. Experimental description: The protein was detected by immunostaining in rat hippocampal neurons. Antibody used is goat anti-TrkB (cys32-His429) from R&D Systems.
Gene products: Ntrk2

Annotated activities:
1. activity of Ntrk2 [PMID 31784514]
   occurs in: presynapse (part of glutamatergic synapse (part of hippocampal formation)) [PMID 31784514]